superpathway of indole-3-acetate conjugate biosynthesis

Organism: Arabidopsis thaliana
Source: AraCyc PMN 17

Reaction steps:
[indole-3-acetate inactivation IX]
1. UDP-α-D-glucose + (indol-3-yl)acetate => 1-O-(indol-3-ylacetyl)-β-D-glucose + UDP (EC 2.4.1.121; 2.4.1.121-RXN)
   enzyme: indole-3-acetic acid glucosyltransferase, encoded by UGT84B1 (AT2G23260); evidence: PMID 12445128, 11042207. Note: Out of 10 putative UDP-glucosyltransferases from the Arabidopsis genome, only UGT84B1 showed high activity towards IAA in an in-vitro assay using purified recombinant proteins [PMID 11042207]. This protein was also shown to be able to catalyze the glucosylation of the naturally-occuring 2-cis-abscisate, as well as its 'unnatural' counterpart: (-)-ABA. The significance of the dual glucosylation of this enzyme remains uncertain. When constitutively overexpressed in planta the UGT84B1 gene was shown to be able to disturb IAA homeostasis [PMID 11042207, 12445128].
   enzyme: indole-3-acetate beta-glucosyltransferase, encoded by AT2G26790
   enzyme: UDP-glucosyltransferase//abscisic acid glucosyltransferase//UDP-glucose:4-aminobenzoate acylglucosyltransferase, encoded by UGT75B1 (AT1G05560); evidence: PMID 11283335. Note: The Arabidopsis thaliana UGT75B1 gene was shown to encode a protein with glucosyltransferase activity. The enzyme was expressed in E. coli as a GST-fusion protein. The purified protein was assayed for its substrate specificity: the enzyme was shown to catalyze the glucosylation of the naturally-occuring 2-cis-abscisate, as well as its 'unnatural' counterpart (-)-ABA.
   enzyme: indole-3-acetic acid glucosyltransferase, encoded by UGT74D1 (AT2G31750)
   enzyme: UDP-glycosyltransferase 75B2, encoded by UGT75B2 (AT1G05530). Note: The Arabidopsis thaliana UGT75B2 gene was shown to encode a protein with glucosyltransferase activity. The enzyme was expressed in E. coli as a GST-fusion protein. The purified protein was assayed for its substrate specificity: the enzyme was shown to catalyze the glucosylation of the naturally-occuring 2-cis-abscisate, as well as its 'unnatural' counterpart (-)-ABA.
2. myo-inositol + 1-O-(indol-3-ylacetyl)-β-D-glucose => 1D-1-O-(indol-3-yl)acetyl-myo-inositol + β-D-glucopyranose (EC 2.3.1.72; 2.3.1.72-RXN)
   no enzyme is linked to this step in the database
3. UDP-β-L-arabinopyranose + 1D-1-O-(indol-3-yl)acetyl-myo-inositol => H+ + UDP + (indol-3-yl)acetyl-myo-inositol L-arabinoside (EC 2.4.2.34; 2.4.2.34-RXN)
   no enzyme is linked to this step in the database
4. UDP-α-D-galactose + 1D-1-O-(indol-3-yl)acetyl-myo-inositol => H+ + 5-O-(indol-3-ylacetyl-myo-inositol) D-galactoside + UDP (EC 2.4.1.156; 2.4.1.156-RXN)
   no enzyme is linked to this step in the database
   follows step 2
[indole-3-acetate inactivation VIII]
5. (indol-3-yl)acetate + L-phenylalanine + ATP => H+ + (indol-3-yl)acetyl-L-phenylalanine + AMP + pyrophosphate (EC 6.3; RXN-9084)
   enzyme: enzyme, encoded by AT5G13350, AT2G14960, AT5G13380, AT5G13360, AT2G47750, AT5G13370
   enzyme: indole-3-acetyl-phenylalanine synthetase, encoded by AT2G23170, AT4G37390; evidence: PMID 15659623. Note: By conjugating amino acids to the potent phytohormone, indole-3-acetic acid (IAA), this enzyme helps to reduce the level of free auxin available in cells. GH3.2 can use a wide variety of amino acids as substrates and it can also act on indole-3-butyric acid in vitro, but the exact reactions catalyzed by this enzyme in vivo remain unknown [PMID 15659623].
   enzyme: indole-3-acetyl-phenylalanine synthetase, encoded by AT1G28130; evidence: PMID 15659623. Note: By conjugating amino acids to the potent phytohormone, indole-3-acetic acid (IAA), this enzyme helps to reduce the level of free auxin available in cells. GH3.17 can use a wide variety of amino acids as substrates in vitro, but the exact reactions catalyzed by this enzyme in vivo remain unknown [PMID 15659623].
   enzyme: indole-3-acetyl-phenylalanine synthetase, encoded by AT4G27260; evidence: PMID 15659623. Note: By conjugating amino acids to the potent phytohormone, indole-3-acetic acid (IAA), this enzyme helps to reduce the level of free auxin available in cells. GH3.5 can use a wide variety of amino acids as substrates and it can also act on indole-3-butyric acid in vitro, but the exact reactions catalyzed by this enzyme in vivo remain unknown [PMID 15659623].
   enzyme: indole-3-acetyl-phenylalanine synthetase, encoded by AT5G54510; evidence: PMID 15659623. Note: By conjugating amino acids to the potent phytohormone, indole-3-acetic acid (IAA), this enzyme helps to reduce the level of free auxin available in cells. GH3.6 can use a wide variety of amino acids as substrates and it can also act on indole-3-butyric acid in vitro, but the exact reactions catalyzed by this enzyme in vivo remain unknown [PMID 15659623].
   enzyme: indole-3-acetyl-phenylalanine synthetase, encoded by AT1G59500; evidence: PMID 15659623. Note: By conjugating amino acids to the potent phytohormone, indole-3-acetic acid (IAA), this enzyme helps to reduce the level of free auxin available in cells. GH3.4 can use a wide variety of amino acids as substrates and it can also act on indole-3-butyric acid in vitro, but the exact reactions catalyzed by this enzyme in vivo remain unknown [PMID 15659623].
6. (indol-3-yl)acetate + L-valine + ATP => H+ + (indol-3-yl)acetyl-L-valine + AMP + pyrophosphate (EC 6.3; RXN-9083)
   enzyme: indole-3-acetyl-valine synthetase, encoded by AT2G23170; evidence: PMID 15659623. Note: By conjugating amino acids to the potent phytohormone, indole-3-acetic acid (IAA), this enzyme helps to reduce the level of free auxin available in cells. GH3.2 can use a wide variety of amino acids as substrates and it can also act on indole-3-butyric acid in vitro, but the exact reactions catalyzed by this enzyme in vivo remain unknown [PMID 15659623].
   enzyme: indole-3-acetyl-valine synthetase, encoded by AT4G27260; evidence: PMID 15659623. Note: By conjugating amino acids to the potent phytohormone, indole-3-acetic acid (IAA), this enzyme helps to reduce the level of free auxin available in cells. GH3.5 can use a wide variety of amino acids as substrates and it can also act on indole-3-butyric acid in vitro, but the exact reactions catalyzed by this enzyme in vivo remain unknown [PMID 15659623].
   enzyme: indole-3-acetyl-valine synthetase, encoded by AT5G54510; evidence: PMID 15659623. Note: By conjugating amino acids to the potent phytohormone, indole-3-acetic acid (IAA), this enzyme helps to reduce the level of free auxin available in cells. GH3.6 can use a wide variety of amino acids as substrates and it can also act on indole-3-butyric acid in vitro, but the exact reactions catalyzed by this enzyme in vivo remain unknown [PMID 15659623].
7. (indol-3-yl)acetate + L-glutamine + ATP => H+ + (indol-3-yl)acetyl-L-glutamine + AMP + pyrophosphate (EC 6.3; RXN-2948)
   enzyme: enzyme, encoded by AT5G13350, AT5G13380, AT5G13360, AT2G47750, AT5G13370
   enzyme: indole-3-acetyl-glutamine synthetase, encoded by AT1G28130; evidence: PMID 15659623. Note: By conjugating amino acids to the potent phytohormone, indole-3-acetic acid (IAA), this enzyme helps to reduce the level of free auxin available in cells. GH3.17 can use a wide variety of amino acids as substrates in vitro, but the exact reactions catalyzed by this enzyme in vivo remain unknown [PMID 15659623].
   enzyme: indole-3-acetyl-glutamine synthase, encoded by AT4G37390; evidence: PMID 15659623. Note: By conjugating amino acids to the potent phytohormone, indole-3-acetic acid (IAA), this enzyme helps to reduce the level of free auxin available in cells. GH3.2 can use a wide variety of amino acids as substrates and it can also act on indole-3-butyric acid in vitro, but the exact reactions catalyzed by this enzyme in vivo remain unknown [PMID 15659623].
   enzyme: indole-3-acetyl-glutamine synthetase, encoded by AT4G27260; evidence: PMID 15659623. Note: By conjugating amino acids to the potent phytohormone, indole-3-acetic acid (IAA), this enzyme helps to reduce the level of free auxin available in cells. GH3.5 can use a wide variety of amino acids as substrates and it can also act on indole-3-butyric acid in vitro, but the exact reactions catalyzed by this enzyme in vivo remain unknown [PMID 15659623].
   enzyme: indole-3-acetyl-glutamine synthetase, encoded by AT5G54510; evidence: PMID 15659623. Note: By conjugating amino acids to the potent phytohormone, indole-3-acetic acid (IAA), this enzyme helps to reduce the level of free auxin available in cells. GH3.6 can use a wide variety of amino acids as substrates and it can also act on indole-3-butyric acid in vitro, but the exact reactions catalyzed by this enzyme in vivo remain unknown [PMID 15659623].
   enzyme: indole-3-acetyl-glutamine synthetase, encoded by AT1G59500; evidence: PMID 15659623. Note: By conjugating amino acids to the potent phytohormone, indole-3-acetic acid (IAA), this enzyme helps to reduce the level of free auxin available in cells. GH3.4 can use a wide variety of amino acids as substrates and it can also act on indole-3-butyric acid in vitro, but the exact reactions catalyzed by this enzyme in vivo remain unknown [PMID 15659623].
   follows step 5
8. (indol-3-yl)acetate + L-glutamate + ATP => H+ + (indol-3-yl)acetyl-L-glutamate + AMP + pyrophosphate (EC 6.3; RXN-2947)
   enzyme: enzyme, encoded by AT5G13350, AT2G14960, AT5G13380, AT5G13360, AT2G47750, AT5G13370
   enzyme: indole-3-acetyl-glutamate synthetase, encoded by AT2G23170, AT4G37390; evidence: PMID 15659623. Note: By conjugating amino acids to the potent phytohormone, indole-3-acetic acid (IAA), this enzyme helps to reduce the level of free auxin available in cells. GH3.2 can use a wide variety of amino acids as substrates and it can also act on indole-3-butyric acid in vitro, but the exact reactions catalyzed by this enzyme in vivo remain unknown [PMID 15659623].
   enzyme: indole-3-acetyl-glutamate synthetase, encoded by AT1G28130; evidence: PMID 15659623. Note: By conjugating amino acids to the potent phytohormone, indole-3-acetic acid (IAA), this enzyme helps to reduce the level of free auxin available in cells. GH3.17 can use a wide variety of amino acids as substrates in vitro, but the exact reactions catalyzed by this enzyme in vivo remain unknown [PMID 15659623].
   enzyme: indole-3-acetyl-glutamate synthetase, encoded by AT4G27260; evidence: PMID 15659623. Note: By conjugating amino acids to the potent phytohormone, indole-3-acetic acid (IAA), this enzyme helps to reduce the level of free auxin available in cells. GH3.5 can use a wide variety of amino acids as substrates and it can also act on indole-3-butyric acid in vitro, but the exact reactions catalyzed by this enzyme in vivo remain unknown [PMID 15659623].
   enzyme: indole-3-acetyl-glutamate synthetase, encoded by AT5G54510; evidence: PMID 15659623. Note: By conjugating amino acids to the potent phytohormone, indole-3-acetic acid (IAA), this enzyme helps to reduce the level of free auxin available in cells. GH3.6 can use a wide variety of amino acids as substrates and it can also act on indole-3-butyric acid in vitro, but the exact reactions catalyzed by this enzyme in vivo remain unknown [PMID 15659623].
   enzyme: indole-3-acetyl-glutamate synthetase, encoded by AT1G59500; evidence: PMID 15659623. Note: By conjugating amino acids to the potent phytohormone, indole-3-acetic acid (IAA), this enzyme helps to reduce the level of free auxin available in cells. GH3.4 can use a wide variety of amino acids as substrates and it can also act on indole-3-butyric acid in vitro, but the exact reactions catalyzed by this enzyme in vivo remain unknown [PMID 15659623].
   follows step 5, 6
9. (indol-3-yl)acetate + L-aspartate + ATP => H+ + (indol-3-yl)acetyl-L-aspartate + AMP + pyrophosphate (EC 6.3; RXN-2946)
   enzyme: enzyme, encoded by AT5G13350, AT2G14960, AT5G13380, AT5G13360, AT2G47750, AT5G13370
   enzyme: indole-3-acetyl-aspartate synthetase, encoded by AT2G23170; evidence: PMID 15659623. Note: By conjugating amino acids to the potent phytohormone, indole-3-acetic acid (IAA), this enzyme helps to reduce the level of free auxin available in cells. GH3.2 can use a wide variety of amino acids as substrates and it can also act on indole-3-butyric acid in vitro, but the exact reactions catalyzed by this enzyme in vivo remain unknown [PMID 15659623].
   enzyme: indole-3-acetyl-aspartate synthetase, encoded by AT1G28130; evidence: PMID 15659623. Note: By conjugating amino acids to the potent phytohormone, indole-3-acetic acid (IAA), this enzyme helps to reduce the level of free auxin available in cells. GH3.17 can use a wide variety of amino acids as substrates in vitro, but the exact reactions catalyzed by this enzyme in vivo remain unknown [PMID 15659623].
   enzyme: indole-3-acetyl-asparate synthetase, encoded by AT4G37390; evidence: PMID 15659623. Note: By conjugating amino acids to the potent phytohormone, indole-3-acetic acid (IAA), this enzyme helps to reduce the level of free auxin available in cells. GH3.2 can use a wide variety of amino acids as substrates and it can also act on indole-3-butyric acid in vitro, but the exact reactions catalyzed by this enzyme in vivo remain unknown [PMID 15659623].
   enzyme: indole-3-acetyl-aspartate synthetase, encoded by AT4G27260; evidence: PMID 15659623. Note: By conjugating amino acids to the potent phytohormone, indole-3-acetic acid (IAA), this enzyme helps to reduce the level of free auxin available in cells. GH3.5 can use a wide variety of amino acids as substrates and it can also act on indole-3-butyric acid in vitro, but the exact reactions catalyzed by this enzyme in vivo remain unknown [PMID 15659623].
   enzyme: indole-3-acetyl-aspartate synthetase, encoded by AT5G54510; evidence: PMID 15659623. Note: By conjugating amino acids to the potent phytohormone, indole-3-acetic acid (IAA), this enzyme helps to reduce the level of free auxin available in cells. GH3.6 can use a wide variety of amino acids as substrates and it can also act on indole-3-butyric acid in vitro, but the exact reactions catalyzed by this enzyme in vivo remain unknown [PMID 15659623].
   enzyme: indole-3-acetyl-aspatate synthetase, encoded by AT1G59500; evidence: PMID 15659623. Note: By conjugating amino acids to the potent phytohormone, indole-3-acetic acid (IAA), this enzyme helps to reduce the level of free auxin available in cells. GH3.4 can use a wide variety of amino acids as substrates and it can also act on indole-3-butyric acid in vitro, but the exact reactions catalyzed by this enzyme in vivo remain unknown [PMID 15659623].
   follows step 5, 6, 7
10. (indol-3-yl)acetate + L-alanine + ATP => H+ + (indol-3-yl)acetyl-L-alanine + AMP + pyrophosphate (EC 6.3; RXN-2944)
   enzyme: indole-3-acetyl-alanine synthetase, encoded by AT1G28130; evidence: PMID 15659623. Note: By conjugating amino acids to the potent phytohormone, indole-3-acetic acid (IAA), this enzyme helps to reduce the level of free auxin available in cells. GH3.17 can use a wide variety of amino acids as substrates in vitro, but the exact reactions catalyzed by this enzyme in vivo remain unknown [PMID 15659623].
   enzyme: indole-3-acetyl-alanine synthetase, encoded by AT4G27260; evidence: PMID 15659623. Note: By conjugating amino acids to the potent phytohormone, indole-3-acetic acid (IAA), this enzyme helps to reduce the level of free auxin available in cells. GH3.5 can use a wide variety of amino acids as substrates and it can also act on indole-3-butyric acid in vitro, but the exact reactions catalyzed by this enzyme in vivo remain unknown [PMID 15659623].
   enzyme: indole-3-acetyl-alanine sythetase, encoded by AT5G54510; evidence: PMID 15659623. Note: By conjugating amino acids to the potent phytohormone, indole-3-acetic acid (IAA), this enzyme helps to reduce the level of free auxin available in cells. GH3.6 can use a wide variety of amino acids as substrates and it can also act on indole-3-butyric acid in vitro, but the exact reactions catalyzed by this enzyme in vivo remain unknown [PMID 15659623].
   follows step 5, 6, 7, 8
11. (indol-3-yl)acetate + L-leucine + ATP => H+ + (indol-3-yl)acetyl-L-leucine + pyrophosphate + AMP (EC 6.3; RXN-2945)
   enzyme: indole-3-acetyl-leucine synthetase, encoded by AT4G37390; evidence: PMID 15659623. Note: By conjugating amino acids to the potent phytohormone, indole-3-acetic acid (IAA), this enzyme helps to reduce the level of free auxin available in cells. GH3.2 can use a wide variety of amino acids as substrates and it can also act on indole-3-butyric acid in vitro, but the exact reactions catalyzed by this enzyme in vivo remain unknown [PMID 15659623].
   enzyme: indole-3-acetyl-leucine synthetase, encoded by AT4G27260; evidence: PMID 15659623. Note: By conjugating amino acids to the potent phytohormone, indole-3-acetic acid (IAA), this enzyme helps to reduce the level of free auxin available in cells. GH3.5 can use a wide variety of amino acids as substrates and it can also act on indole-3-butyric acid in vitro, but the exact reactions catalyzed by this enzyme in vivo remain unknown [PMID 15659623].
   follows step 5, 6, 7, 8, 9

Genes (18): UGT84B1, AT2G26790, UGT75B1, UGT74D1, UGT75B2, AT5G13350, GH3.1, GH3.3, AT5G13380, GH3.17, AT5G13360, BRU6, WES1, DFL1, GH3.4, GH3.9, AT5G13370, IAGLU

Identifier: PWY-1782
Pathway class: Indole-3-acetate Inactivation
Sub-pathways: indole-3-acetate inactivation IX; indole-3-acetate inactivation VIII
Linked pathways: (indol-3-yl)acetate -> indole-3-acetate biosynthesis II
